Reaction: H+ + NADPH + O2 + Squalene <-> H2O + NADP+ + (S)-2,3-Epoxysqualene (SABIO-RK)

Homo sapiens: squalene monooxygenase (EC 1.14.14.17).
  O2 + NADPH + Squalene + H+ => NADP+ + (S)-2,3-Epoxysqualene + H2O; rate law Michaelis-Menten; recombinant; pH 7.4, 37 °C; concentration(unknown compound) 9.5e-08 M, Km(Squalene) 7.7e-06 M, concentration(FAD) 3e-05 M, concentration(Squalene) 1e-06 to 7.5e-05 M, concentration(NADPH) 0.001 M, kcat 0.01833 s^-1
  H+ + NADPH + Squalene + O2 => NADP+ + (S)-2,3-Epoxysqualene + H2O; rate law Michaelis-Menten; recombinant; pH 7.4, 37 °C; concentration(FAD) 0 to 3e-05 M, kcat 0.01833 s^-1, concentration(Squalene) 2e-05 M, Km(Squalene) 3e-07 M, concentration(NADPH) 0.001 M, concentration(unknown compound) 9.5e-08 M
  Squalene + NADPH + H+ + O2 => (S)-2,3-Epoxysqualene + H2O + NADP+; rate law Michaelis-Menten; recombinant; pH 7.4, 37 °C; Km(Protein) 1.4e-08 M, concentration(Squalene) 2e-05 M, concentration(unknown compound) 9.5e-08 M, concentration(Protein) 4e-10 to 5e-08 M, kcat 0.01833 s^-1, concentration(NADPH) 0.001 M, concentration(FAD) 3e-05 M
Homo sapiens: squalene monooxygenase (EC 1.14.14.17), SQLE (Q14534). Source: Structure and inhibition mechanism of the catalytic domain of human squalene epoxidase (PMID 30626872).
  Squalene + O2 + NADPH + H+ => (S)-2,3-Epoxysqualene + NADP+ + H2O; tissue liver; cofactor FAD
  H+ + O2 + Squalene + NADPH => (S)-2,3-Epoxysqualene + H2O + NADP+; tissue liver; cofactor FAD
  Squalene + O2 + NADPH + H+ => H2O + NADP+ + (S)-2,3-Epoxysqualene; tissue liver; cofactor FAD
  O2 + H+ + Squalene + NADPH => NADP+ + H2O + (S)-2,3-Epoxysqualene; tissue liver; cofactor FAD
  NADPH + O2 + Squalene + H+ => H2O + (S)-2,3-Epoxysqualene + NADP+; tissue liver; cofactor FAD
  H+ + O2 + NADPH + Squalene => H2O + NADP+ + (S)-2,3-Epoxysqualene; tissue liver; cofactor FAD
  O2 + H+ + NADPH + Squalene => H2O + (S)-2,3-Epoxysqualene + NADP+; tissue liver; inhibited by NB-598; cofactor FAD
  Squalene + O2 + NADPH + H+ => (S)-2,3-Epoxysqualene + H2O + NADP+; tissue liver; inhibited by N-Ethyl-N-(6-methoxy-6-methyl-2,4-heptadiynyl)-3-[((2-methylphenyl)dimethylsilyl)methoxy]benzylamine; cofactor FAD
Rattus norvegicus: squalene monooxygenase (EC 1.14.14.17), Sqle (P52020). Source: Site-directed mutagenesis of conserved aromatic residues in rat squalene epoxidase (PMID 17112472).
  H+ + NADPH + O2 + Squalene => H2O + NADP+ + (S)-2,3-Epoxysqualene; cofactor FAD
  O2 + Squalene + NADPH + H+ => H2O + NADP+ + (S)-2,3-Epoxysqualene; cofactor FAD
  NADPH + Squalene + H+ + O2 => (S)-2,3-Epoxysqualene + H2O + NADP+; cofactor FAD
  O2 + Squalene + NADPH + H+ => NADP+ + H2O + (S)-2,3-Epoxysqualene; cofactor FAD
  H+ + O2 + NADPH + Squalene => NADP+ + H2O + (S)-2,3-Epoxysqualene; cofactor FAD
  O2 + NADPH + H+ + Squalene => (S)-2,3-Epoxysqualene + H2O + NADP+; cofactor FAD
  NADPH + O2 + H+ + Squalene => H2O + (S)-2,3-Epoxysqualene + NADP+; cofactor FAD
  Squalene + H+ + NADPH + O2 => H2O + (S)-2,3-Epoxysqualene + NADP+; cofactor FAD
  O2 + NADPH + H+ + Squalene => NADP+ + (S)-2,3-Epoxysqualene + H2O; cofactor FAD
  Squalene + NADPH + H+ + O2 => (S)-2,3-Epoxysqualene + H2O + NADP+; cofactor FAD
  O2 + H+ + NADPH + Squalene => NADP+ + H2O + (S)-2,3-Epoxysqualene; cofactor FAD
  O2 + H+ + NADPH + Squalene => (S)-2,3-Epoxysqualene + H2O + NADP+; cofactor FAD
  H+ + O2 + Squalene + NADPH => H2O + NADP+ + (S)-2,3-Epoxysqualene; cofactor FAD
  Squalene + H+ + NADPH + O2 => (S)-2,3-Epoxysqualene + NADP+ + H2O; cofactor FAD
  Squalene + H+ + O2 + NADPH => NADP+ + (S)-2,3-Epoxysqualene + H2O; cofactor FAD
Rattus norvegicus: squalene monooxygenase (EC 1.14.14.17), Sqle (P52020). Source: Purification and characterization of recombinant squalene epoxidase (PMID 7595073).
  Squalene + H+ + O2 + NADPH => H2O + NADP+ + (S)-2,3-Epoxysqualene; tissue liver; cofactor FAD; concentration(Squalene) 8e-06 M, concentration(NADPH) 0.001 M, specific enz. activity 2.833e-06 mol s^-1 g^-1, concentration(FAD) 0.0001 M
  H+ + NADPH + Squalene + O2 => NADP+ + H2O + (S)-2,3-Epoxysqualene; tissue liver; inhibited by NB-598; cofactor FAD; concentration(Squalene) 8e-06 M, concentration(NADPH) 0.001 M, concentration(FAD) 0.0001 M, IC50(NB-598) 1.9e-09 M, concentration(NB-598) 2e-10 to 2e-08 M
  H+ + NADPH + O2 + Squalene => (S)-2,3-Epoxysqualene + NADP+ + H2O; tissue liver; inhibited by NB-598; cofactor FAD; concentration(Squalene) 8e-06 M, concentration(NB-598) 2e-10 to 2e-08 M, IC50(NB-598) 3.2e-09 M, concentration(NADPH) 0.001 M, concentration(FAD) 0.0001 M
  O2 + Squalene + H+ + NADPH => H2O + NADP+ + (S)-2,3-Epoxysqualene; tissue liver; inhibited by NB-598; cofactor FAD; concentration(FAD) 0.0001 M, concentration(NB-598) 1e-09 to 5e-09 M, concentration(Squalene) 4e-06 to 2e-05 M, concentration(NADPH) 0.001 M, Ki(NB-598) 1.9e-09 M
  H+ + Squalene + O2 + NADPH => (S)-2,3-Epoxysqualene + H2O + NADP+; tissue liver; cofactor FAD; concentration(FAD) 0.0001 M, concentration(Squalene) 4e-06 to 2e-05 M, concentration(NADPH) 0.001 M, Km(Squalene) 3.6e-06 M
Saccharomyces cerevisiae: squalene monooxygenase (EC 1.14.14.17), ERG1 (P32476). Source: Enzymatic properties of squalene epoxidase from Saccharomyces cerevisiae (PMID 8358382).
  H+ + O2 + NADPH + Squalene => H2O + NADP+ + (S)-2,3-Epoxysqualene; cofactor FAD
  NADPH + O2 + H+ + Squalene => H2O + (S)-2,3-Epoxysqualene + NADP+; inhibited by NB-598; cofactor FAD
  H+ + O2 + NADPH + Squalene => NADP+ + (S)-2,3-Epoxysqualene + H2O; inhibited by Terbinafine; cofactor FAD
  O2 + H+ + Squalene + NADPH => H2O + (S)-2,3-Epoxysqualene + NADP+; inhibited by Triton X-100; cofactor FAD